A KEGG ortholog group

Functional classification:
* KEGG Orthology (KO) > Brite Hierarchies > Protein families: signaling and cellular processes > Transporters
* Transporters > Other transporters > Electrochemical potential-driven transporters

The ortholog described above: glutathione-regulated potassium-efflux system ancillary protein KefF
KEGG ortholog K11746
Symbol: kefF

Genes in model organisms:
* Escherichia coli K-12 MG1655: kefF

Cross-references:
* COG: COG2249
* TC: 2.A.37.1.1

References:
* Miller S et al. Identification of an ancillary protein, YabF, required for activity of the KefC glutathione-gated potassium efflux system in Escherichia coli. J Bacteriol 182:6536-40 (2000) doi:10.1128/JB.182.22.6536-6540.2000
